A lipid-related gene of Rattus norvegicus (LIPID MAPS Proteome Database).

EC Number: 3.1.3.66
Summary: enzyme that catalyzes the hydrolysis of the 4-position phosphate of phosphatidylinositol 3,4-bisphosphate, inositol 1,3,4-trisphosphate, and inositol 3,4-bisphosphate [RGD, Feb 2006]
Biophysicochemical Properties: Kinetic parameters: KM=39 uM for inositol 3,4-bisphosphate ; KM=34 uM for inositol 1,3,4-trisphosphate ; Vmax=26 umol/min/mg enzyme with inositol 3,4-bisphosphate as substrate ; Vmax=22 umol/min/mg enzyme with inositol 1,3,4-trisphosphate as substrate ; pH dependence: Optimum pH is 7-8. ;
Catalytic Activity: 1-phosphatidyl-myo-inositol 3,4-bisphosphate + H(2)O = 1-phosphatidyl-1D-myo-inositol 3-phosphate + phosphate.
Enzyme Regulation: Strongly inhibited by inositol hexakisphosphate
Function: Catalyzes the hydrolysis of the 4-position phosphate of phosphatidylinositol 3,4-bisphosphate, inositol 1,3,4- trisphosphate and inositol 1,4-bisphosphate.
Pathway: Signal transduction; phosphatidylinositol signaling pathway.
Similarity: Belongs to the inositol 3,4-bisphosphate 4-phosphatase family
Similarity: Contains 1 C2 domain
KEGG pathways: Inositol phosphate metabolism; Inositol phosphate metabolism, Ins(1,3,4,5)P4 => Ins(1,3,4)P3 => myo-inositol; Metabolic pathways; Phosphatidylinositol signaling system
Reactome pathways: Inositol phosphate metabolism; Metabolism; Metabolism of lipids and lipoproteins; Phospholipid metabolism; PI Metabolism; Synthesis of IP2, IP, and Ins in the cytosol; Synthesis of PIPs at the early endosome membrane; Synthesis of PIPs at the plasma membrane
GO function: lipid binding (IEA); phosphatidylinositol-3,4-bisphosphate 4-phosphatase activity (IDA); phosphatidylinositol-4,5-bisphosphate 4-phosphatase activity (IEA); phosphatidylinositol trisphosphate phosphatase activity (IEA)
GO process: cellular calcium ion homeostasis (IEA); negative regulation of osteoclast differentiation (IEA); phosphatidylinositol-3-phosphate biosynthetic process (IDA); regulation of bone remodeling (IEA); regulation of nucleocytoplasmic transport (IEA); regulation of protein kinase B signaling (IEA)
GO component: Golgi apparatus (IEA)
Domains: C2 domain

This is Inpp4b, inositol polyphosphate-4-phosphatase, type II (Rattus norvegicus).